MMP19 (Homo sapiens): relations recorded in Comparative Toxicogenomics Database
This database curates links between chemicals and genes. Its gene-to-gene pairs are inferred by rule, often only because both genes are linked to the same chemical, so the cited papers may not show a direct effect.

MMP19 has its expression controlled by INS [PMID 28628672]; TGFB1 [PMID 30165855].
MMP19 has its state changed by CXCL8 [PMID 25435355, 28238931]; HSPA1A [PMID 25435355, 31730894].
MMP19 is affected by 17beta-estradiol [PMID 30165855, 31614463]; 2,2',4,4'-Tetrabromodiphenyl ether [PMID 23146750, 31675489]; 2,3,7,8-tetrachlorodibenzodioxine [PMID 16962184, 22574217]; 2,4,6-tribromophenol [PMID 31675489]; 2,4-dibromophenyl 2,4,6-tribromophenyl ether [PMID 31675489]; 3,3',5,5'-tetrabromobisphenol A [PMID 31675489]; 3-isobutyl-1-methyl-7H-xanthine [PMID 28628672]; 4,4'-sulfonyldiphenol [PMID 28628672]; Arsenic [PMID 25304211]; BKM120 [PMID 36139627]; N(alpha)-methyl-L-tryptophan [PMID 31054353]; Zinc deficiency [PMID 18316168, 19071009]; aflatoxin B1 [PMID 27153756]; aristolochic acid A [PMID 33212167]; benzo[a]pyrene [PMID 22316170, 25435355, 27901495, 32234424]; bisphenol A [PMID 25181051, 28628672, 29275510]; bisphenol F [PMID 28628672]; calcitriol [PMID 26485663]; decabromodiphenyl ether [PMID 31675489]; dexamethasone [PMID 28628672]; hydrogen peroxide [PMID 18951874]; indometacin [PMID 28628672]; leflunomide [PMID 28988120]; nickel atom [PMID 25583101]; paracetamol [PMID 29067470, 33387578].
MMP19 is affected by silver molecular entity [PMID 29703973]; sodium arsenite [PMID 29301061, 37682722]; sotorasib [PMID 36139627]; trametinib [PMID 36139627]; triadimefon [PMID 26705709].